Methionine Metabolism in Escherichia coli 536
Subsystem of iECP_1309, a genome-scale metabolic model of Escherichia coli 536. It holds 14 reactions and 13 genes.

reaction | equation | compartment | EC | gene rule | PMID
S-adenosylhomocysteine nucleosidase | S-Adenosyl-L-homocysteine + H2O → Adenine + S-Ribosyl-L-homocysteine | cytosol | 3.2.2.9 | ECP_0169 | -
S-ribosylhomocysteine cleavage enzyme | S-Ribosyl-L-homocysteine → 4,5-dihydroxy-2,3-pentanedione + L-Homocysteine | cytosol | 4.4.1.21 | ECP_2652 | -
4,5-dihydroxy-2,3-pentanedione cyclization (spontaneous) | 4,5-dihydroxy-2,3-pentanedione → (2R,4S)-2-methyl-2,4-dihydroxydihydrofuran-3-one | cytosol | - | none (spontaneous) | -
(2R,4S)-2-methyl-2,3,3,4-tetrahydroxytetrahydrofuran synthesis (spontaneous) | H2O + (2R,4S)-2-methyl-2,4-dihydroxydihydrofuran-3-one → (2R,4S)-2-methyl-2,3,3,4-tetrahydroxytetrahydrofuran | cytosol | - | none (spontaneous) | -
4,5-dihydroxy-2,3-pentanedione cyclization (spontaneous) | 4,5-dihydroxy-2,3-pentanedione → H2O + 4-hydroxy-5-methyl-3(2H)-furanone | cytosol | - | none (spontaneous) | -
Methionine synthase | 5-Methyltetrahydrofolate + L-Homocysteine → H+ + L-Methionine + 5,6,7,8-Tetrahydrofolate | cytosol | 2.1.1.13 | ECP_4228 or ECP_4023 | -
Methionine adenosyltransferase | ATP + H2O + L-Methionine → S-Adenosyl-L-methionine + Phosphate + Diphosphate | cytosol | 2.5.1.6 | ECP_2935 | -
Methionine oxidation (spontaneous) | Hydrogen peroxide + L-Methionine → H2O + L-Methionine Sulfoxide | cytosol | - | none (spontaneous) | -
L-methionine-S-oxide reductase | L-Methionine Sulfoxide + Reduced thioredoxin → H2O + L-Methionine + Oxidized thioredoxin | cytosol | 1.8.4.14, 1.8.4.13 | (ECP_4472 and ECP_2584) or (ECP_4472 and ECP_3973) | -
Methionine oxidation 2 (spontaneous) | Hydrogen peroxide + L-Methionine → H2O + L-methionine-R-sulfoxide | cytosol | - | none (spontaneous) | -
L-methionine-R-sulfoxide reductase | L-methionine-R-sulfoxide + Reduced thioredoxin → H2O + L-Methionine + Oxidized thioredoxin | cytosol | 1.8.4.14 | (ECP_1726 and ECP_2584) or (ECP_1726 and ECP_3973) | -
Homoserine O-succinyltransferase | L-Homoserine + Succinyl-CoA → Coenzyme A + O-Succinyl-L-homoserine | cytosol | 2.3.1.46 | ECP_4223 | -
O-succinylhomoserine lyase (L-cysteine) | L-Cysteine + O-Succinyl-L-homoserine → L-Cystathionine + H+ + Succinate | cytosol | 2.5.1.48 | ECP_4148 | -
Cystathionine b-lyase | L-Cystathionine + H2O → L-Homocysteine + Ammonium + Pyruvate | cytosol | 4.4.1.8 | ECP_1566 or ECP_3091 | -

Genes: ECP_0169, ECP_1566, ECP_3091, ECP_4223, ECP_2935, ECP_4228, ECP_4023, ECP_4472, ECP_2584, ECP_3973, ECP_1726, ECP_4148, ECP_2652